TAD1 (SGD:S000003212)
Organism: Saccharomyces cerevisiae S288C
Type: Gene Ontology causal activity model

Annotated activities:
- TAD1 acts in tRNA modification [direct assay: PMID 9707437]
- TAD1 has tRNA-specific adenosine-37 deaminase activity [direct assay: PMID 9707437]
- TAD1 has zinc ion binding [automatically integrated combinatorial: PMID 30358795]
Other statements:
- TAD1 (located in nucleus) [high throughput direct assay: PMID 11914276]